RHEA:84131: an N(4)-{beta-D-GlcNAc-(1->2)-alpha-D-Man-(1->3)-[alpha-D-Man-(1->6)]-beta-D-Man-(1->4)-beta-D-GlcNAc-(1->4)-beta-D-GlcNAc}-L-asparaginyl-[protein] + UDP-alpha-D-galactose = an N(4)-{beta-D-Gal-(1->4)-beta-D-GlcNAc-(1->2)-alpha-D-Man-(1->3)-[alpha-D-Man-(1->6)]-beta-D-Man-(1->4)-beta-D-GlcNAc-(1->4)-beta-D-GlcNAc}-L-asparaginyl-[protein] + UDP + H(+)

Left side:
- an N(4)-{beta-D-GlcNAc-(1->2)-alpha-D-Man-(1->3)-[alpha-D-Man-(1->6)]-beta-D-Man-(1->4)-beta-D-GlcNAc-(1->4)-beta-D-GlcNAc}-L-asparaginyl-[protein]: GENERIC:14369; reactive part an N(4)-{beta-D-GlcNAc-(1->2)-alpha-D-Man-(1->3)-[alpha-D-Man-(1->6)]-beta-D-Man-(1->4)-beta-D-GlcNAc-(1->4)-beta-D-GlcNAc}-L-Asn residue (CHEBI:60615)
- UDP-alpha-D-galactose [UDP-α-D-galactose(2−)]: CHEBI:66914; formula C15H22N2O17P2, charge -2; SMILES O=c1ccn([C@@H]2O[C@H](COP(=O)([O-])OP(=O)([O-])O[C@H]3O[C@H](CO)[C@H](O)[C@H](O)[C@H]3O)[C@@H](O)[C@H]2O)c(=O)[nH]1
Right side:
- an N(4)-{beta-D-Gal-(1->4)-beta-D-GlcNAc-(1->2)-alpha-D-Man-(1->3)-[alpha-D-Man-(1->6)]-beta-D-Man-(1->4)-beta-D-GlcNAc-(1->4)-beta-D-GlcNAc}-L-asparaginyl-[protein]: GENERIC:20309; reactive part an N(4)-{beta-D-Gal-(1->4)-beta-D-GlcNAc-(1->2)-alpha-D-Man-(1->3)-[alpha-D-Man-(1->6)]-beta-D-Man-(1->4)-beta-D-GlcNAc-(1->4)-beta-D-GlcNAc}-L-Asn residue (CHEBI:233623)
- UDP [UDP(3−)]: CHEBI:58223; formula C9H11N2O12P2, charge -3; SMILES O=c1ccn([C@@H]2O[C@H](COP(=O)([O-])OP(=O)([O-])[O-])[C@@H](O)[C@H]2O)c(=O)[nH]1
- H(+) [hydron]: CHEBI:15378; formula H, charge 1; SMILES [H+]
Reaction SMILES (left to right): *N[C@@H](CC(=O)N[C@@H]1O[C@H](CO)[C@@H](O[C@@H]2O[C@H](CO)[C@@H](O[C@@H]3O[C@H](CO[C@H]4O[C@H](CO)[C@@H](O)[C@H](O)[C@@H]4O)[C@@H](O)[C@H](O[C@H]4O[C@H](CO)[C@@H](O)[C@H](O)[C@@H]4O[C@@H]4O[C@H](CO)[C@@H](O)[C@H](O)[C@H]4NC(C)=O)[C@@H]3O)[C@H](O)[C@H]2NC(C)=O)[C@H](O)[C@H]1NC(C)=O)C(*)=O.O=C1C=CN([C@@H]2O[C@H](COP(=O)([O-])OP(=O)([O-])O[C@H]3O[C@H](CO)[C@H](O)[C@H](O)[C@H]3O)[C@@H](O)[C@H]2O)C(=O)N1>>*N[C@@H](CC(=O)N[C@@H]1O[C@H](CO)[C@@H](O[C@@H]2O[C@H](CO)[C@@H](O[C@@H]3O[C@H](CO[C@H]4O[C@H](CO)[C@@H](O)[C@H](O)[C@@H]4O)[C@@H](O)[C@H](O[C@H]4O[C@H](CO)[C@@H](O)[C@H](O)[C@@H]4O[C@@H]4O[C@H](CO)[C@@H](O[C@@H]5O[C@H](CO)[C@H](O)[C@H](O)[C@H]5O)[C@H](O)[C@H]4NC(C)=O)[C@@H]3O)[C@H](O)[C@H]2NC(C)=O)[C@H](O)[C@H]1NC(C)=O)C(*)=O.O=C1C=CN([C@@H]2O[C@H](COP(=O)([O-])OP(=O)([O-])[O-])[C@@H](O)[C@H]2O)C(=O)N1.[H+]
Status: approved, chemically balanced.

Enzymes curated in Swiss-Prot (4 proteins, 4 organisms):
- Homo sapiens (Human): B4GALT1, Beta-1,4-galactosyltransferase 1 (P15291; physiological direction left-to-right; experimental; PMID:36280670)
- Bos taurus (Bovine): B4GALT1, Beta-1,4-galactosyltransferase 1 (P08037; physiological direction left-to-right; by similarity)
- Mus musculus (Mouse): B4galt1, Beta-1,4-galactosyltransferase 1 (P15535; physiological direction left-to-right; by similarity)
- Rattus norvegicus (Rat): B4galt1, Beta-1,4-galactosyltransferase 1 (P80225; physiological direction left-to-right; by similarity)

Literature: PMID:36280670
